iEC1344_C: Cell Envelope Biosynthesis
Organism: Escherichia coli C
133 reactions and 52 genes.
The model file names no subsystems; reactions are grouped by the subsystem or pathway that their identifiers have in BiGG, VMH, KEGG or MetaCyc, so a group may be only a fragment of its pathway.

1. 3-oxoacyl-[acyl-carrier-protein] reductase (n-C4:0), EC 1.1.1.100
   Acetoacetyl-ACP + H+ + Nicotinamide adenine dinucleotide phosphate - reduced <=> (3R)-3-Hydroxyacyl-[acyl-carrier protein] + Nicotinamide adenine dinucleotide phosphate  (cytosol)
   Genes: FabG
   MetaNetX MNXR94950

2. 3-hydroxyacyl-[acyl-carrier-protein] dehydratase (n-C4:0), EC 4.2.1.58
   (3R)-3-Hydroxyacyl-[acyl-carrier protein] => But-2-enoyl-[acyl-carrier protein] + H2O  (cytosol)
   Genes: FabA or FabZ
   MetaNetX MNXR94885

3. Enoyl-[acyl-carrier-protein] reductase (NADPH) (n-C4:0), EC 2.3.1.86
   But-2-enoyl-[acyl-carrier protein] + H+ + Nicotinamide adenine dinucleotide phosphate - reduced => Butyryl-ACP (n-C4:0ACP) + Nicotinamide adenine dinucleotide phosphate  (cytosol)
   Genes: FabI
   MetaNetX MNXR97864

4. 3-oxoacyl-[acyl-carrier-protein] synthase (n-C6:0), EC 2.3.1.86
   Butyryl-ACP (n-C4:0ACP) + H+ + Malonyl-[acyl-carrier protein] => 3-Oxohexanoyl-[acyl-carrier protein] + Acyl carrier protein + CO2  (cytosol)
   Genes: FabF or FabB
   MetaNetX MNXR94963

5. 3-oxoacyl-[acyl-carrier-protein] reductase (n-C6:0), EC 2.3.1.86, 2.3.1.-, 2.3.1.85, 1.1.1.100
   3-Oxohexanoyl-[acyl-carrier protein] + H+ + Nicotinamide adenine dinucleotide phosphate - reduced <=> (R)-3-Hydroxyhexanoyl-[acyl-carrier protein] + Nicotinamide adenine dinucleotide phosphate  (cytosol)
   Genes: FabG
   KEGG R04953; MetaNetX MNXR94952

6. 3-hydroxyacyl-[acyl-carrier-protein] dehydratase (n-C6:0), EC 2.3.1.85, 4.2.1.58, 2.3.1.86, 4.2.1.59, 2.3.1.-
   (R)-3-Hydroxyhexanoyl-[acyl-carrier protein] => H2O + Trans-Hex-2-enoyl-[acyl-carrier protein]  (cytosol)
   Genes: FabA or FabZ
   KEGG R04954; MetaNetX MNXR94887

7. Enoyl-[acyl-carrier-protein] reductase (NADH) (n-C6:0), EC 2.3.1.-
   H+ + Nicotinamide adenine dinucleotide - reduced + Trans-Hex-2-enoyl-[acyl-carrier protein] => Hexanoyl-ACP (n-C6:0ACP) + Nicotinamide adenine dinucleotide  (cytosol)
   Genes: FabI
   MetaNetX MNXR97865

8. 3-oxoacyl-[acyl-carrier-protein] synthase (n-C8:0), EC 2.3.1.86
   H+ + Hexanoyl-ACP (n-C6:0ACP) + Malonyl-[acyl-carrier protein] => 3-Oxooctanoyl-[acyl-carrier protein] + Acyl carrier protein + CO2  (cytosol)
   Genes: FabB or FabF
   MetaNetX MNXR94964

9. 3-oxoacyl-[acyl-carrier-protein] reductase (n-C8:0), EC 2.3.1.86, 2.3.1.-, 2.3.1.85, 1.1.1.100
   3-Oxooctanoyl-[acyl-carrier protein] + H+ + Nicotinamide adenine dinucleotide phosphate - reduced <=> (R)-3-Hydroxyoctanoyl-[acyl-carrier protein] + Nicotinamide adenine dinucleotide phosphate  (cytosol)
   Genes: FabG
   KEGG R04536; MetaNetX MNXR94953

10. 3-hydroxyacyl-[acyl-carrier-protein] dehydratase (n-C8:0), EC 2.3.1.85, 4.2.1.58, 2.3.1.86, 4.2.1.61, 4.2.1.59, 2.3.1.-
   (R)-3-Hydroxyoctanoyl-[acyl-carrier protein] => H2O + Trans-Oct-2-enoyl-[acyl-carrier protein]  (cytosol)
   Genes: FabA or FabZ
   KEGG R04537; MetaNetX MNXR94888

11. Enoyl-[acyl-carrier-protein] reductase (NADH) (n-C8:0), EC 2.3.1.-
   H+ + Nicotinamide adenine dinucleotide - reduced + Trans-Oct-2-enoyl-[acyl-carrier protein] => Nicotinamide adenine dinucleotide + Octanoyl-ACP (n-C8:0ACP)  (cytosol)
   Genes: FabI
   MetaNetX MNXR97867

12. 3-oxoacyl-[acyl-carrier-protein] synthase (n-C10:0), EC 2.3.1.86
   H+ + Malonyl-[acyl-carrier protein] + Octanoyl-ACP (n-C8:0ACP) => 3-Oxodecanoyl-[acyl-carrier protein] + Acyl carrier protein + CO2  (cytosol)
   Genes: FabB or FabF
   MetaNetX MNXR94954

13. 3-oxoacyl-[acyl-carrier-protein] reductase (n-C10:0), EC 2.3.1.86, 2.3.1.-, 2.3.1.85, 1.1.1.100
   3-Oxodecanoyl-[acyl-carrier protein] + H+ + Nicotinamide adenine dinucleotide phosphate - reduced <=> (R)-3-Hydroxydecanoyl-[acyl-carrier protein] + Nicotinamide adenine dinucleotide phosphate  (cytosol)
   Genes: FabG
   KEGG R04534; MetaNetX MNXR94941

14. 3-hydroxyacyl-[acyl-carrier-protein] dehydratase (n-C10:0), EC 2.3.1.85, 4.2.1.58, 4.2.1.60, 2.3.1.86, 4.2.1.61, 4.2.1.59, 2.3.1.-
   (R)-3-Hydroxydecanoyl-[acyl-carrier protein] => H2O + Trans-Dec-2-enoyl-[acyl-carrier protein]  (cytosol)
   Genes: FabA or FabZ
   KEGG R04535; MetaNetX MNXR94876

15. Enoyl-[acyl-carrier-protein] reductase (NADH) (n-C10:0), EC 2.3.1.-
   H+ + Nicotinamide adenine dinucleotide - reduced + Trans-Dec-2-enoyl-[acyl-carrier protein] => Decanoyl-ACP (n-C10:0ACP) + Nicotinamide adenine dinucleotide  (cytosol)
   Genes: FabI
   MetaNetX MNXR97845

16. 3-oxoacyl-[acyl-carrier-protein] synthase (n-C12:0), EC 2.3.1.86
   Decanoyl-ACP (n-C10:0ACP) + H+ + Malonyl-[acyl-carrier protein] => 3-Oxododecanoyl-[acyl-carrier protein] + Acyl carrier protein + CO2  (cytosol)
   Genes: FabF or FabB
   MetaNetX MNXR94955

17. 3-oxoacyl-[acyl-carrier-protein] reductase (n-C12:0), EC 2.3.1.86, 2.3.1.-, 2.3.1.85, 1.1.1.100
   3-Oxododecanoyl-[acyl-carrier protein] + H+ + Nicotinamide adenine dinucleotide phosphate - reduced <=> (R)-3-Hydroxydodecanoyl-[acyl-carrier protein] + Nicotinamide adenine dinucleotide phosphate  (cytosol)
   Genes: FabG
   KEGG R04964; MetaNetX MNXR94942

18. 3-hydroxyacyl-[acyl-carrier-protein] dehydratase (n-C12:0), EC 2.3.1.85, 4.2.1.58, 4.2.1.60, 2.3.1.86, 4.2.1.61, 4.2.1.59, 2.3.1.-
   (R)-3-Hydroxydodecanoyl-[acyl-carrier protein] => H2O + Trans-Dodec-2-enoyl-[acyl-carrier protein]  (cytosol)
   Genes: FabZ or FabA
   KEGG R04965; MetaNetX MNXR94877

19. Enoyl-[acyl-carrier-protein] reductase (NADH) (n-C12:0), EC 2.3.1.-
   H+ + Nicotinamide adenine dinucleotide - reduced + Trans-Dodec-2-enoyl-[acyl-carrier protein] => Dodecanoyl-ACP (n-C12:0ACP) + Nicotinamide adenine dinucleotide  (cytosol)
   Genes: FabI
   MetaNetX MNXR97847

20. 3-oxoacyl-[acyl-carrier-protein] synthase (n-C14:0), EC 2.3.1.86
   Dodecanoyl-ACP (n-C12:0ACP) + H+ + Malonyl-[acyl-carrier protein] => 3-Oxotetradecanoyl-[acyl-carrier protein] + Acyl carrier protein + CO2  (cytosol)
   Genes: FabB or FabF
   MetaNetX MNXR94957

21. 3-oxoacyl-[acyl-carrier-protein] reductase (n-C14:0), EC 2.3.1.86, 2.3.1.-, 2.3.1.85, 1.1.1.100
   3-Oxotetradecanoyl-[acyl-carrier protein] + H+ + Nicotinamide adenine dinucleotide phosphate - reduced <=> (R)-3-Hydroxytetradecanoyl-[acyl-carrier protein] + Nicotinamide adenine dinucleotide phosphate  (cytosol)
   Genes: FabG
   KEGG R04566; MetaNetX MNXR94944

22. 3-hydroxyacyl-[acyl-carrier-protein] dehydratase (n-C14:0), EC 2.3.1.85, 2.3.1.86, 4.2.1.61, 4.2.1.59, 2.3.1.-
   (R)-3-Hydroxytetradecanoyl-[acyl-carrier protein] => H2O + Trans-Tetradec-2-enoyl-[acyl-carrier protein]  (cytosol)
   Genes: FabA or FabZ
   KEGG R04568; MetaNetX MNXR94879

23. Enoyl-[acyl-carrier-protein] reductase (NADH) (n-C14:0), EC 2.3.1.-
   H+ + Nicotinamide adenine dinucleotide - reduced + Trans-Tetradec-2-enoyl-[acyl-carrier protein] => Myristoyl-ACP (n-C14:0ACP) + Nicotinamide adenine dinucleotide  (cytosol)
   Genes: FabI
   MetaNetX MNXR97851

24. 3-oxoacyl-[acyl-carrier-protein] synthase (n-C16:0), EC 2.3.1.86
   H+ + Malonyl-[acyl-carrier protein] + Myristoyl-ACP (n-C14:0ACP) => 3-Oxohexadecanoyl-[acyl-carrier protein] + Acyl carrier protein + CO2  (cytosol)
   Genes: FabB or FabF
   MetaNetX MNXR94959

25. 3-oxoacyl-[acyl-carrier-protein] reductase (n-C16:0), EC 2.3.1.86, 2.3.1.-, 2.3.1.85, 1.1.1.100
   3-Oxohexadecanoyl-[acyl-carrier protein] + H+ + Nicotinamide adenine dinucleotide phosphate - reduced <=> R-3-hydroxypalmitoyl-[acyl-carrier protein] + Nicotinamide adenine dinucleotide phosphate  (cytosol)
   Genes: FabG
   KEGG R04543; MetaNetX MNXR94946

26. 3-hydroxyacyl-[acyl-carrier-protein] dehydratase (n-C16:0), EC 2.3.1.85, 2.3.1.86, 4.2.1.61, 4.2.1.59, 2.3.1.-
   R-3-hydroxypalmitoyl-[acyl-carrier protein] => H2O + Trans-Hexadec-2-enoyl-[acyl-carrier protein]  (cytosol)
   Genes: FabA or FabZ
   KEGG R04544; MetaNetX MNXR94881

27. Enoyl-[acyl-carrier-protein] reductase (NADH) (n-C16:0), EC 1.3.1.9
   H+ + Nicotinamide adenine dinucleotide - reduced + Trans-Hexadec-2-enoyl-[acyl-carrier protein] => Nicotinamide adenine dinucleotide + Palmitoyl-ACP (n-C16:0ACP)  (cytosol)
   Genes: FabI
   MetaNetX MNXR97855

28. 3-oxoacyl-[acyl-carrier-protein] synthase (n-C18:0), EC 2.3.1.41
   H+ + Malonyl-[acyl-carrier protein] + Palmitoyl-ACP (n-C16:0ACP) => 3-Oxooctadecanoyl-[acyl-carrier protein] + Acyl carrier protein + CO2  (cytosol)
   Genes: FabF or FabB
   MetaNetX MNXR94961

29. 3-oxoacyl-[acyl-carrier-protein] reductase (n-C18:0), EC 1.1.1.100
   3-Oxooctadecanoyl-[acyl-carrier protein] + H+ + Nicotinamide adenine dinucleotide phosphate - reduced <=> (R)-3-Hydroxyoctadecanoyl-[acyl-carrier protein] + Nicotinamide adenine dinucleotide phosphate  (cytosol)
   Genes: FabG
   MetaNetX MNXR94948

30. 3-hydroxyacyl-[acyl-carrier-protein] dehydratase (n-C18:0), EC 4.2.1.61, 4.2.1.-, 2.3.1.-
   (R)-3-Hydroxyoctadecanoyl-[acyl-carrier protein] => H2O + Trans-octadec-2-enoyl-[acyl-carrier protein]  (cytosol)
   Genes: FabA or FabZ
   KEGG R07764; MetaNetX MNXR94883

31. Enoyl-[acyl-carrier-protein] reductase (NADH) (n-C18:0), EC 1.3.1.9
   H+ + Nicotinamide adenine dinucleotide - reduced + Trans-octadec-2-enoyl-[acyl-carrier protein] => Nicotinamide adenine dinucleotide + Octadecanoyl-ACP (n-C18:0ACP)  (cytosol)
   Genes: FabI
   MetaNetX MNXR97859

32. Enoyl-[acyl-carrier-protein] reductase (NADPH) (n-C18:0), EC 1.3.1.10
   H+ + Nicotinamide adenine dinucleotide phosphate - reduced + Trans-octadec-2-enoyl-[acyl-carrier protein] => Nicotinamide adenine dinucleotide phosphate + Octadecanoyl-ACP (n-C18:0ACP)  (cytosol)
   Genes: FabI
   MetaNetX MNXR97860

33. Acyl-[acyl-carrier-protein] synthetase  (n-C18:1)
   Acyl carrier protein + ATP + Octadecenoate (n-C18:1) => AMP + Cis-octadec-11-enoyl-[acyl-carrier protein] (n-C18:1) + Diphosphate  (cytosol)
   Genes: Aas and AcpP
   MetaNetX MNXR95144

34. Acyl-[acyl-carrier-protein] synthetase  (n-C18:0), EC 6.2.1.20
   Acyl carrier protein + ATP + Octadecanoate (n-C18:0) => AMP + Octadecanoyl-ACP (n-C18:0ACP) + Diphosphate  (cytosol)
   Genes: Aas and AcpP
   MetaNetX MNXR95145

35. Acyl-[acyl-carrier-protein] synthetase  (n-C12:0), EC 6.2.1.
   Acyl carrier protein + ATP + Dodecanoate (n-C12:0) => AMP + Dodecanoyl-ACP (n-C12:0ACP) + Diphosphate  (cytosol)
   Genes: Aas and AcpP
   MetaNetX MNXR95146

36. Fatty-acyl-ACP hydrolase, EC 3.1.2.21
   Dodecanoyl-ACP (n-C12:0ACP) + H2O => Acyl carrier protein + Dodecanoate (n-C12:0) + H+  (cytosol)
   Genes: AcpH
   MetaNetX MNXR99087

37. Acyl-[acyl-carrier-protein] synthetase  (n-C10:0), EC 6.2.1.20
   Acyl carrier protein + ATP + Decanoate (n-C10:0) => AMP + Decanoyl-ACP (n-C10:0ACP) + Diphosphate  (cytosol)
   Genes: Aas and AcpP
   MetaNetX MNXR95147

38. Fatty-acyl-ACP hydrolase, EC 3.1.2.21
   Decanoyl-ACP (n-C10:0ACP) + H2O => Acyl carrier protein + Decanoate (n-C10:0) + H+  (cytosol)
   Genes: AcpH
   MetaNetX MNXR99086

39. Acyl-[acyl-carrier-protein] synthetase  (n-C8:0), EC 6.2.1.
   Acyl carrier protein + ATP + Octanoate (n-C8:0) => AMP + Octanoyl-ACP (n-C8:0ACP) + Diphosphate  (cytosol)
   Genes: Aas and AcpP
   MetaNetX MNXR95148

40. Fatty-acyl-ACP hydrolase, EC 3.1.2.21
   H2O + Octanoyl-ACP (n-C8:0ACP) => Acyl carrier protein + H+ + Octanoate (n-C8:0)  (cytosol)
   Genes: AcpH
   MetaNetX MNXR99125

41. Acyl-[acyl-carrier-protein] synthetase (n-C14:0), EC 6.2.1.20
   Acyl carrier protein + ATP + Tetradecanoate (n-C14:0) => AMP + Myristoyl-ACP (n-C14:0ACP) + Diphosphate  (cytosol)
   Genes: Aas and AcpP
   MetaNetX MNXR95138

42. Fatty-acyl-ACP hydrolase, EC 3.1.2.14
   H2O + Myristoyl-ACP (n-C14:0ACP) => Acyl carrier protein + H+ + Tetradecanoate (n-C14:0)  (cytosol)
   Genes: AcpH
   MetaNetX MNXR99089

43. Acyl-[acyl-carrier-protein] synthetase  (n-C14:1), EC 6.2.1.20
   Acyl carrier protein + ATP + Tetradecenoate (n-C14:1) => AMP + Diphosphate + Cis-tetradec-7-enoyl-[acyl-carrier protein] (n-C14:1)  (cytosol)
   Genes: Aas and AcpP
   MetaNetX MNXR95141

44. 3-oxoacyl-[acyl-carrier-protein] synthase (n-C16:1), EC 2.3.1.41
   H+ + Malonyl-[acyl-carrier protein] + Cis-tetradec-7-enoyl-[acyl-carrier protein] (n-C14:1) => 3-oxo-cis-palm-9-eoyl-[acyl-carrier protein] + Acyl carrier protein + CO2  (cytosol)
   Genes: FabB
   MetaNetX MNXR94960

45. 3-oxoacyl-[acyl-carrier-protein] reductase (n-C16:1), EC 1.1.1.100
   3-oxo-cis-palm-9-eoyl-[acyl-carrier protein] + H+ + Nicotinamide adenine dinucleotide phosphate - reduced => (R)-3-hydroxy-cis-palm-9-eoyl-[acyl-carrier protein] + Nicotinamide adenine dinucleotide phosphate  (cytosol)
   Genes: FabG
   MetaNetX MNXR94947

46. 3-hydroxyacyl-[acyl-carrier-protein] dehydratase (n-C16:1), EC 4.2.1.61
   (R)-3-hydroxy-cis-palm-9-eoyl-[acyl-carrier protein] => H2O + Trans-3-cis-9-palmitoleoyl-[acyl-carrier protein]  (cytosol)
   Genes: FabZ or FabA
   MetaNetX MNXR94882

47. Enoyl-[acyl-carrier-protein] reductase (NADH) (n-C16:1), EC 1.3.1.9
   H+ + Nicotinamide adenine dinucleotide - reduced + Trans-3-cis-9-palmitoleoyl-[acyl-carrier protein] => Cis-hexadec-9-enoyl-[acyl-carrier protein] (n-C16:1) + Nicotinamide adenine dinucleotide  (cytosol)
   Genes: FabI
   MetaNetX MNXR97857

48. 3-oxoacyl-[acyl-carrier-protein] synthase (n-C18:1), EC 2.3.1.179
   H+ + Cis-hexadec-9-enoyl-[acyl-carrier protein] (n-C16:1) + Malonyl-[acyl-carrier protein] => 3-oxo-cis-vacc-11-enoyl-[acyl-carrier protein] + Acyl carrier protein + CO2  (cytosol)
   Genes: FabF
   MetaNetX MNXR94962

49. 3-oxoacyl-[acyl-carrier-protein] reductase (n-C18:1), EC 1.1.1.100
   3-oxo-cis-vacc-11-enoyl-[acyl-carrier protein] + H+ + Nicotinamide adenine dinucleotide phosphate - reduced => (R)-3-hydroxy-cis-vacc-11-enoyl-[acyl-carrier protein] + Nicotinamide adenine dinucleotide phosphate  (cytosol)
   Genes: FabG
   MetaNetX MNXR94949

50. 3-hydroxyacyl-[acyl-carrier-protein] dehydratase (n-C18:1), EC 4.2.1.61
   (R)-3-hydroxy-cis-vacc-11-enoyl-[acyl-carrier protein] => H2O + Trans-3-cis-11-vacceoyl-[acyl-carrier protein]  (cytosol)
   Genes: FabA or FabZ
   MetaNetX MNXR94884

51. Enoyl-[acyl-carrier-protein] reductase (NADH) (n-C18:1), EC 1.3.1.9
   H+ + Nicotinamide adenine dinucleotide - reduced + Trans-3-cis-11-vacceoyl-[acyl-carrier protein] => Nicotinamide adenine dinucleotide + Cis-octadec-11-enoyl-[acyl-carrier protein] (n-C18:1)  (cytosol)
   Genes: FabI
   MetaNetX MNXR97861

52. Enoyl-[acyl-carrier-protein] reductase (NADPH) (n-C18:1), EC 1.3.1.10
   H+ + Nicotinamide adenine dinucleotide phosphate - reduced + Trans-3-cis-11-vacceoyl-[acyl-carrier protein] => Nicotinamide adenine dinucleotide phosphate + Cis-octadec-11-enoyl-[acyl-carrier protein] (n-C18:1)  (cytosol)
   Genes: FabI
   MetaNetX MNXR97862

53. Acyl-[acyl-carrier-protein] synthetase  (n-C16:0), EC 6.2.1.20
   Acyl carrier protein + ATP + Hexadecanoate (n-C16:0) => AMP + Palmitoyl-ACP (n-C16:0ACP) + Diphosphate  (cytosol)
   Genes: Aas and AcpP
   MetaNetX MNXR95142

54. Fatty-acyl-ACP hydrolase, EC 3.1.2.14
   H2O + Palmitoyl-ACP (n-C16:0ACP) => Acyl carrier protein + H+ + Hexadecanoate (n-C16:0)  (cytosol)
   Genes: AcpH
   MetaNetX MNXR99097

55. Acyl-[acyl-carrier-protein] synthetase  (n-C16:1)
   Acyl carrier protein + ATP + Hexadecenoate (n-C16:1) => AMP + Cis-hexadec-9-enoyl-[acyl-carrier protein] (n-C16:1) + Diphosphate  (cytosol)
   Genes: Aas and AcpP
   MetaNetX MNXR95143

56. Fatty-acyl-ACP hydrolase, EC 3.1.2.14
   H2O + Cis-hexadec-9-enoyl-[acyl-carrier protein] (n-C16:1) => Acyl carrier protein + H+ + Hexadecenoate (n-C16:1)  (cytosol)
   Genes: AcpH
   MetaNetX MNXR99103

57. Enoyl-[acyl-carrier-protein] reductase (NADPH) (n-C16:1), EC 1.3.1.10
   H+ + Nicotinamide adenine dinucleotide phosphate - reduced + Trans-3-cis-9-palmitoleoyl-[acyl-carrier protein] => Cis-hexadec-9-enoyl-[acyl-carrier protein] (n-C16:1) + Nicotinamide adenine dinucleotide phosphate  (cytosol)
   Genes: FabI
   MetaNetX MNXR97858

58. Fatty-acyl-ACP hydrolase, EC 3.1.2.14
   H2O + Cis-tetradec-7-enoyl-[acyl-carrier protein] (n-C14:1) => Acyl carrier protein + H+ + Tetradecenoate (n-C14:1)  (cytosol)
   Genes: AcpH
   MetaNetX MNXR99093

59. Enoyl-[acyl-carrier-protein] reductase (NADPH) (n-C16:0), EC 1.3.1.10
   H+ + Nicotinamide adenine dinucleotide phosphate - reduced + Trans-Hexadec-2-enoyl-[acyl-carrier protein] => Nicotinamide adenine dinucleotide phosphate + Palmitoyl-ACP (n-C16:0ACP)  (cytosol)
   Genes: FabI
   MetaNetX MNXR97856

60. Enoyl-[acyl-carrier-protein] reductase (NADPH) (n-C14:0), EC 2.3.1.86
   H+ + Nicotinamide adenine dinucleotide phosphate - reduced + Trans-Tetradec-2-enoyl-[acyl-carrier protein] => Myristoyl-ACP (n-C14:0ACP) + Nicotinamide adenine dinucleotide phosphate  (cytosol)
   Genes: FabI
   MetaNetX MNXR97852

61. Enoyl-[acyl-carrier-protein] reductase (NADPH) (n-C12:0), EC 2.3.1.86
   H+ + Nicotinamide adenine dinucleotide phosphate - reduced + Trans-Dodec-2-enoyl-[acyl-carrier protein] => Dodecanoyl-ACP (n-C12:0ACP) + Nicotinamide adenine dinucleotide phosphate  (cytosol)
   Genes: FabI
   MetaNetX MNXR97848

62. Enoyl-[acyl-carrier-protein] reductase (NADPH) (n-C10:0), EC 2.3.1.86
   H+ + Nicotinamide adenine dinucleotide phosphate - reduced + Trans-Dec-2-enoyl-[acyl-carrier protein] => Decanoyl-ACP (n-C10:0ACP) + Nicotinamide adenine dinucleotide phosphate  (cytosol)
   Genes: FabI
   MetaNetX MNXR97846

63. Trans-2-decenoyl-ACP isomerase
   Trans-Dec-2-enoyl-[acyl-carrier protein] <=> Cis-dec-3-enoyl-[acyl-carrier protein] (n-C10:1)  (cytosol)
   Genes: FabA
   MetaNetX MNXR104659

64. 3-oxoacyl-[acyl-carrier-protein] synthase (n-C12:1), EC 2.3.1.41
   Cis-dec-3-enoyl-[acyl-carrier protein] (n-C10:1) + H+ + Malonyl-[acyl-carrier protein] => 3-oxo-cis-dodec-5-enoyl-[acyl-carrier protein] + Acyl carrier protein + CO2  (cytosol)
   Genes: FabB
   MetaNetX MNXR94956

65. 3-oxoacyl-[acyl-carrier-protein] reductase (n-C12:1), EC 1.1.1.100
   3-oxo-cis-dodec-5-enoyl-[acyl-carrier protein] + H+ + Nicotinamide adenine dinucleotide phosphate - reduced => (R)-3-hydroxy-cis-dodec-5-enoyl-[acyl-carrier protein] + Nicotinamide adenine dinucleotide phosphate  (cytosol)
   Genes: FabG
   MetaNetX MNXR94943

66. 3-hydroxyacyl-[acyl-carrier-protein] dehydratase (n-C12:1), EC 4.2.1.61
   (R)-3-hydroxy-cis-dodec-5-enoyl-[acyl-carrier protein] => H2O + Trans-3-cis-5-dodecenoyl-[acyl-carrier protein]  (cytosol)
   Genes: FabZ or FabA
   MetaNetX MNXR94878

67. Enoyl-[acyl-carrier-protein] reductase (NADH) (n-C12:1), EC 1.3.1.9
   H+ + Nicotinamide adenine dinucleotide - reduced + Trans-3-cis-5-dodecenoyl-[acyl-carrier protein] => Cis-dodec-5-enoyl-[acyl-carrier protein] (n-C12:1) + Nicotinamide adenine dinucleotide  (cytosol)
   Genes: FabI
   MetaNetX MNXR97849

68. 3-oxoacyl-[acyl-carrier-protein] synthase (n-C14:1), EC 2.3.1.41
   Cis-dodec-5-enoyl-[acyl-carrier protein] (n-C12:1) + H+ + Malonyl-[acyl-carrier protein] => 3-oxo-cis-myristol-7-eoyl-[acyl-carrier protein] + Acyl carrier protein + CO2  (cytosol)
   Genes: FabB
   MetaNetX MNXR94958

69. 3-oxoacyl-[acyl-carrier-protein] reductase (n-C14:1), EC 1.1.1.100
   3-oxo-cis-myristol-7-eoyl-[acyl-carrier protein] + H+ + Nicotinamide adenine dinucleotide phosphate - reduced => (R)-3-hydroxy-cis-myristol-7-eoyl-[acyl-carrier protein] + Nicotinamide adenine dinucleotide phosphate  (cytosol)
   Genes: FabG
   MetaNetX MNXR94945

70. 3-hydroxyacyl-[acyl-carrier-protein] dehydratase (n-C14:1), EC 4.2.1.61
   (R)-3-hydroxy-cis-myristol-7-eoyl-[acyl-carrier protein] => H2O + Trans-3-cis-7-myristoleoyl-[acyl-carrier protein]  (cytosol)
   Genes: FabA or FabZ
   MetaNetX MNXR94880

71. Enoyl-[acyl-carrier-protein] reductase (NADH) (n-C14:1), EC 1.3.1.9
   H+ + Nicotinamide adenine dinucleotide - reduced + Trans-3-cis-7-myristoleoyl-[acyl-carrier protein] => Nicotinamide adenine dinucleotide + Cis-tetradec-7-enoyl-[acyl-carrier protein] (n-C14:1)  (cytosol)
   Genes: FabI
   MetaNetX MNXR97853

72. Enoyl-[acyl-carrier-protein] reductase (NADPH) (n-C14:1), EC 1.3.1.10
   H+ + Nicotinamide adenine dinucleotide phosphate - reduced + Trans-3-cis-7-myristoleoyl-[acyl-carrier protein] => Nicotinamide adenine dinucleotide phosphate + Cis-tetradec-7-enoyl-[acyl-carrier protein] (n-C14:1)  (cytosol)
   Genes: FabI
   MetaNetX MNXR97854

73. Enoyl-[acyl-carrier-protein] reductase (NADPH) (n-C12:1), EC 1.3.1.10
   H+ + Nicotinamide adenine dinucleotide phosphate - reduced + Trans-3-cis-5-dodecenoyl-[acyl-carrier protein] => Cis-dodec-5-enoyl-[acyl-carrier protein] (n-C12:1) + Nicotinamide adenine dinucleotide phosphate  (cytosol)
   Genes: FabI
   MetaNetX MNXR97850

74. Enoyl-[acyl-carrier-protein] reductase (NADPH) (n-C8:0), EC 2.3.1.86
   H+ + Nicotinamide adenine dinucleotide phosphate - reduced + Trans-Oct-2-enoyl-[acyl-carrier protein] => Nicotinamide adenine dinucleotide phosphate + Octanoyl-ACP (n-C8:0ACP)  (cytosol)
   Genes: FabI
   MetaNetX MNXR97868

75. Enoyl-[acyl-carrier-protein] reductase (NADPH) (n-C6:0), EC 2.3.1.86
   H+ + Nicotinamide adenine dinucleotide phosphate - reduced + Trans-Hex-2-enoyl-[acyl-carrier protein] => Hexanoyl-ACP (n-C6:0ACP) + Nicotinamide adenine dinucleotide phosphate  (cytosol)
   Genes: FabI
   MetaNetX MNXR97866

76. Enoyl-[acyl-carrier-protein] reductase (NADH) (n-C4:0), EC 2.3.1.-
   But-2-enoyl-[acyl-carrier protein] + H+ + Nicotinamide adenine dinucleotide - reduced => Butyryl-ACP (n-C4:0ACP) + Nicotinamide adenine dinucleotide  (cytosol)
   Genes: FabI
   MetaNetX MNXR97863

77. D-alanine-D-alanine ligase (reversible), EC 6.3.2.4
   2 D-Alanine + ATP <=> ADP + D-Alanyl-D-alanine + H+ + Phosphate  (cytosol)
   Genes: DdlA or DdlB
   Rhea 11226, 11224; KEGG R01150; MetaNetX MNXR95678

78. UDP-N-acetylmuramoyl-L-alanyl-D-glutamyl-meso-2,6-diaminopimeloyl-D-alanyl-D-alanine synthetase, EC 6.3.2.10
   D-Alanyl-D-alanine + ATP + UDP-N-acetylmuramoyl-L-alanyl-D-gamma-glutamyl-meso-2,6-diaminopimelate => ADP + H+ + Phosphate + UDP-N-acetylmuramoyl-L-alanyl-D-glutamyl-meso-2,6-diaminopimeloyl-D-alanyl-D-alanine  (cytosol)
   Genes: MurF
   MetaNetX MNXR105094

79. Phospho-N-acetylmuramoyl-pentapeptide-transferase (meso-2,6-diaminopimelate), EC 2.7.8.13
   Undecaprenyl phosphate + UDP-N-acetylmuramoyl-L-alanyl-D-glutamyl-meso-2,6-diaminopimeloyl-D-alanyl-D-alanine => Undecaprenyl-diphospho-N-acetylmuramoyl-L-alanyl-D-glutamyl-meso-2,6-diaminopimeloyl-D-alanyl-D-alanine + UMP  (cytosol)
   Genes: MraY
   MetaNetX MNXR102373

80. UDP-N-acetylglucosamine-N-acetylmuramyl-(pentapeptide)pyrophosphoryl-undecaprenol N-acetylglucosamine transferase, EC 2.4.1.227
   UDP-N-acetyl-D-glucosamine + Undecaprenyl-diphospho-N-acetylmuramoyl-L-alanyl-D-glutamyl-meso-2,6-diaminopimeloyl-D-alanyl-D-alanine => H+ + Undecaprenyl-diphospho-N-acetylmuramoyl-(N-acetylglucosamine)-L-ala-D-glu-meso-2,6-diaminopimeloyl-D-ala-D-ala + UDP  (cytosol)
   Genes: MurG
   Rhea 31228, 31227; KEGG R05032, R06174; MetaNetX MNXR139325

81. Ethanolamine ammonia-lyase, EC 4.3.1.7
   Ethanolamine => Acetaldehyde + Ammonium  (cytosol)
   Genes: EutC and EutB
   Rhea 15313, 15314; KEGG R00749; MetaNetX MNXR97968

82. Fatty-acid-CoA ligase (octanoate transport via vectoral Co-A coupling)
   ATP [cytosol] + Coenzyme A [cytosol] + H+ [periplasm] + Octanoate (n-C8:0) [periplasm] => AMP [cytosol] + H+ [cytosol] + Octanoyl-CoA (n-C8:0CoA) [cytosol] + Diphosphate [cytosol]
   Genes: FadD or FadK
   Rhea 51824, 51825; MetaNetX MNXR99206

83. Fatty-acid-CoA thioesterase (octanoate)
   H2O + Octanoyl-CoA (n-C8:0CoA) => Coenzyme A + H+ + Octanoate (n-C8:0)  (cytosol)
   Genes: TesB
   Rhea 30143, 30144; MetaNetX MNXR99140

84. Fatty-acid-CoA ligase (decanoate transport via vectoral Co-A coupling)
   ATP [cytosol] + Coenzyme A [cytosol] + Decanoate (n-C10:0) [periplasm] + H+ [periplasm] => AMP [cytosol] + Decanoyl-CoA (n-C10:0CoA) [cytosol] + H+ [cytosol] + Diphosphate [cytosol]
   Genes: FadD or FadK
   MetaNetX MNXR99142

85. Fatty-acid-CoA thioesterase (decanoate), EC 3.1.2.2
   Decanoyl-CoA (n-C10:0CoA) + H2O => Coenzyme A + Decanoate (n-C10:0) + H+  (cytosol)
   Genes: TesB
   MetaNetX MNXR99127

86. Fatty-acid-CoA ligase (dodecanoate transport via vectoral Co-A coupling)
   ATP [cytosol] + Coenzyme A [cytosol] + Dodecanoate (n-C12:0) [periplasm] + H+ [periplasm] => AMP [cytosol] + Dodecanoyl-CoA (n-C12:0CoA) [cytosol] + H+ [cytosol] + Diphosphate [cytosol]
   Genes: FadK or FadD
   MetaNetX MNXR99144

87. Fatty-acid-CoA thioesterase (dodecanoate), EC 3.1.2.2
   Dodecanoyl-CoA (n-C12:0CoA) + H2O => Coenzyme A + Dodecanoate (n-C12:0) + H+  (cytosol)
   Genes: TesB
   MetaNetX MNXR99128

88. Fatty-acid-CoA ligase (tetradecanoate transport via vectoral Co-A coupling)
   ATP [cytosol] + Coenzyme A [cytosol] + H+ [periplasm] + Tetradecanoate (n-C14:0) [periplasm] => AMP [cytosol] + H+ [cytosol] + Diphosphate [cytosol] + Tetradecanoyl-CoA (n-C14:0CoA) [cytosol]
   Genes: FadK or FadD
   MetaNetX MNXR99147

89. Fatty-acid-CoA thioesterase (tetradecanoate), EC 3.1.2.2
   H2O + Tetradecanoyl-CoA (n-C14:0CoA) => Coenzyme A + H+ + Tetradecanoate (n-C14:0)  (cytosol)
   Genes: TesB
   MetaNetX MNXR99129

90. Fatty-acid-CoA ligase (tetradecenoate transport via vectoral Co-A coupling)
   ATP [cytosol] + Coenzyme A [cytosol] + H+ [periplasm] + Tetradecenoate (n-C14:1) [periplasm] => AMP [cytosol] + H+ [cytosol] + Diphosphate [cytosol] + Tetradecenoyl-CoA (n-C14:1CoA) [cytosol]
   Genes: FadK or FadD
   MetaNetX MNXR99149

91. Fatty-acid-CoA thioesterase (tetradecenoate)
   H2O + Tetradecenoyl-CoA (n-C14:1CoA) => Coenzyme A + H+ + Tetradecenoate (n-C14:1)  (cytosol)
   Genes: TesB
   MetaNetX MNXR99130

92. Fatty-acid-CoA ligase (hexadecanoate transport via vectoral Co-A coupling)
   ATP [cytosol] + Coenzyme A [cytosol] + H+ [periplasm] + Hexadecanoate (n-C16:0) [periplasm] => AMP [cytosol] + H+ [cytosol] + Palmitoyl-CoA (n-C16:0CoA) [cytosol] + Diphosphate [cytosol]
   Genes: FadK or FadD
   Rhea 51716, 51719; MetaNetX MNXR99155

93. Fatty-acid-CoA thioesterase (hexadecanoate), EC 3.1.2.22, 3.1.2.2
   H2O + Palmitoyl-CoA (n-C16:0CoA) => Coenzyme A + H+ + Hexadecanoate (n-C16:0)  (cytosol)
   Genes: TesB
   Rhea 16648, 16645; KEGG R01274; MetaNetX MNXR99131

94. Fatty-acid-CoA ligase (hexadecenoate transport via vectoral Co-A coupling)
   ATP [cytosol] + Coenzyme A [cytosol] + H+ [periplasm] + Hexadecenoate (n-C16:1) [periplasm] => AMP [cytosol] + H+ [cytosol] + Hexadecenoyl-CoA (n-C16:1CoA) [cytosol] + Diphosphate [cytosol]
   Genes: FadD or FadK
   MetaNetX MNXR99158

95. Fatty-acid-CoA thioesterase (hexadecenoate)
   H2O + Hexadecenoyl-CoA (n-C16:1CoA) => Coenzyme A + H+ + Hexadecenoate (n-C16:1)  (cytosol)
   Genes: TesB
   MetaNetX MNXR99132

96. Fatty-acid-CoA ligase (octadecanoate transport via vectoral Co-A coupling)
   ATP [cytosol] + Coenzyme A [cytosol] + H+ [periplasm] + Octadecanoate (n-C18:0) [periplasm] => AMP [cytosol] + H+ [cytosol] + Diphosphate [cytosol] + Stearoyl-CoA (n-C18:0CoA) [cytosol]
   Genes: FadK or FadD
   Rhea 51723, 51720; MetaNetX MNXR99167

97. Fatty-acid-CoA thioesterase (octadecanoate), EC 3.1.2.2
   H2O + Stearoyl-CoA (n-C18:0CoA) => Coenzyme A + H+ + Octadecanoate (n-C18:0)  (cytosol)
   Genes: TesB
   Rhea 30142, 30140; KEGG R08174; MetaNetX MNXR99133

98. Fatty-acid-CoA ligase (octadecenoate transport via vectoral Co-A coupling)
   ATP [cytosol] + Coenzyme A [cytosol] + H+ [periplasm] + Octadecenoate (n-C18:1) [periplasm] => AMP [cytosol] + H+ [cytosol] + Octadecenoyl-CoA (n-C18:1CoA) [cytosol] + Diphosphate [cytosol]
   Genes: FadD or FadK
   MetaNetX MNXR99173

99. Fatty-acid-CoA thioesterase (octadecenoate)
   H2O + Octadecenoyl-CoA (n-C18:1CoA) => Coenzyme A + H+ + Octadecenoate (n-C18:1)  (cytosol)
   Genes: TesB
   MetaNetX MNXR99134

100. Fatty-acid-CoA ligase (hexanoate transport via vectoral Co-A coupling)
   ATP [cytosol] + Coenzyme A [cytosol] + H+ [periplasm] + Hexanoate (n-C6:0) [periplasm] => AMP [cytosol] + H+ [cytosol] + Hexanoyl-CoA (n-C6:0CoA) [cytosol] + Diphosphate [cytosol]
   Genes: FadD or FadK
   MetaNetX MNXR99204

101. Fatty-acid-CoA thioesterase (hexanoate)
   H2O + Hexanoyl-CoA (n-C6:0CoA) => Coenzyme A + H+ + Hexanoate (n-C6:0)  (cytosol)
   Genes: TesB
   MetaNetX MNXR99139

102. Glucosamine-1-phosphate N-acetyltransferase, EC 2.3.1.4, 2.3.1.157
   Acetyl-CoA + D-Glucosamine 1-phosphate => N-Acetyl-D-glucosamine 1-phosphate + Coenzyme A + H+  (cytosol)
   Genes: GlmU
   MetaNetX MNXR99841

103. UDP-N-acetylglucosamine diphosphorylase, EC 2.7.7.23
   N-Acetyl-D-glucosamine 1-phosphate + H+ + UTP => Diphosphate + UDP-N-acetyl-D-glucosamine  (cytosol)
   Genes: GlmU
   MetaNetX MNXR105033

104. UDP-N-acetylglucosamine:undecaprenylphosphate N-acetylglucosamine -1-phosphate transferase
   UDP-N-acetyl-D-glucosamine + Undecaprenyl phosphate => UMP + Undecaprenyl diphospho N-acetyl-glucosamine  (cytosol)
   Genes: Rfe
   MetaNetX MNXR95251

105. UDP-N-acetyl-D-mannosaminuronic acid transferase, EC 2.4.1.180
   UDP-N-acetyl-D-mannosaminouronate + Undecaprenyl diphospho N-acetyl-glucosamine => H+ + UDP + Undecaprenyl-diphospho-N-acetylglucosamine-N-acetylmannosaminuronate  (cytosol)
   Genes: RffM
   Rhea 28367, 28369; KEGG R04477; MetaNetX MNXR95274

106. DTDP-N-4-acetamido-4,6-dideoxy-D-galactose transferase, EC 2.4.1.325
   DTDP-4-acetamido-4,6-dideoxy-D-galactose + Undecaprenyl-diphospho-N-acetylglucosamine-N-acetylmannosaminuronate => DTDP + H+ + Undecaprenyl-diphospho N-acetylglucosamine-N-acetylmannosaminuronate-N-acetamido-4,6-dideoxy-D-galactose  (cytosol)
   Genes: RffT
   MetaNetX MNXR95151

107. UDP-N-acetylglucosamine 2-epimerase, EC 5.1.3.14
   UDP-N-acetyl-D-glucosamine <=> UDP-N-acetyl-D-mannosamine  (cytosol)
   Genes: RffE
   Rhea 17214, 17215; KEGG R00420; MetaNetX MNXR141025

108. UDP-N-acetyl-D-mannosamine oxidoreductase, EC 1.1.1.336
   H2O + 2 Nicotinamide adenine dinucleotide + UDP-N-acetyl-D-mannosamine => 3 H+ + 2 Nicotinamide adenine dinucleotide - reduced + UDP-N-acetyl-D-mannosaminouronate  (cytosol)
   Genes: RffD
   Rhea 25782, 25780; KEGG R03317; MetaNetX MNXR141283

109. UDP-N-acetylglucosamine 1-carboxyvinyltransferase, EC 2.5.1.7
   Phosphoenolpyruvate + UDP-N-acetyl-D-glucosamine => Phosphate + UDP-N-acetyl-3-O-(1-carboxyvinyl)-D-glucosamine  (cytosol)
   Genes: MurA
   Rhea 18681, 18682; KEGG R00660; MetaNetX MNXR105032

110. UDP-N-acetylenolpyruvoylglucosamine reductase, EC 1.3.1.98
   H+ + Nicotinamide adenine dinucleotide phosphate - reduced + UDP-N-acetyl-3-O-(1-carboxyvinyl)-D-glucosamine => Nicotinamide adenine dinucleotide phosphate + UDP-N-acetylmuramate  (cytosol)
   Genes: MurB
   Rhea 12251, 12250; KEGG R03192; MetaNetX MNXR141027

111. UDP-N-acetylmuramoyl-L-alanine synthetase, EC 6.3.2.8
   L-Alanine + ATP + UDP-N-acetylmuramate => ADP + H+ + Phosphate + UDP-N-acetylmuramoyl-L-alanine  (cytosol)
   Genes: MurC
   Rhea 23372, 23374; KEGG R03193; MetaNetX MNXR141024

112. UDP-N-acetylmuramoyl-L-alanyl-D-glutamate synthetase, EC 6.3.2.9
   ATP + D-Glutamate + UDP-N-acetylmuramoyl-L-alanine => ADP + H+ + Phosphate + UDP-N-acetylmuramoyl-L-alanyl-D-glutamate  (cytosol)
   Genes: MurD
   Rhea 16430, 16429; KEGG R02783; MetaNetX MNXR105038

113. UDP-N-acetylmuramoyl-L-alanyl-D-glutamyl-meso-2,6-diaminopimelate synthetase, EC 6.3.2.13
   Meso-2,6-Diaminoheptanedioate + ATP + UDP-N-acetylmuramoyl-L-alanyl-D-glutamate => ADP + H+ + Phosphate + UDP-N-acetylmuramoyl-L-alanyl-D-gamma-glutamyl-meso-2,6-diaminopimelate  (cytosol)
   Genes: MurE
   MetaNetX MNXR105013

114. Glucose-1-phosphate thymidylyltransferase, EC 2.7.7.24
   DTTP + D-Glucose 1-phosphate + H+ => DTDPglucose + Diphosphate  (cytosol)
   Genes: RfbA or RffH
   Rhea 15226, 15227; KEGG R02328; MetaNetX MNXR99846

115. DTDPglucose 4,6-dehydratase, EC 4.2.1.46
   DTDPglucose => DTDP-4-dehydro-6-deoxy-D-glucose + H2O  (cytosol)
   Genes: RffG or RfbB
   Rhea 17221, 17222; KEGG R06513; MetaNetX MNXR104761

116. DTDP-4-amino-4,6-dideoxy-D-glucose transaminase, EC 2.6.1.59
   DTDP-4-dehydro-6-deoxy-D-glucose + L-Glutamate => 2-Oxoglutarate + DTDP-4-amino-4,6-dideoxy-D-galactose  (cytosol)
   Genes: RffA
   Rhea 28633, 28632; KEGG R04438; MetaNetX MNXR104758

117. DTDP-4-amino-4,6-dideoxy-D-glucose acetyltransferase, EC 2.3.1.210
   Acetyl-CoA + DTDP-4-amino-4,6-dideoxy-D-galactose => Coenzyme A + DTDP-4-acetamido-4,6-dideoxy-D-galactose + H+  (cytosol)
   Genes: RffC
   Rhea 34445, 34443; KEGG R10142; MetaNetX MNXR104757

118. DTDP-4-dehydrorhamnose 3,5-epimerase, EC 5.1.3.13
   DTDP-4-dehydro-6-deoxy-D-glucose => DTDP-4-dehydro-6-deoxy-L-mannose  (cytosol)
   Genes: RfbC
   Rhea 16970, 16969; KEGG R06514; MetaNetX MNXR104759

119. DTDP-4-dehydrorhamnose reductase, EC 1.1.1.133
   DTDP-4-dehydro-6-deoxy-L-mannose + H+ + Nicotinamide adenine dinucleotide phosphate - reduced => DTDP-L-rhamnose + Nicotinamide adenine dinucleotide phosphate  (cytosol)
   Genes: RfbD
   Rhea 21796, 21797; KEGG R02777; MetaNetX MNXR104760

120. UTP-glucose-1-phosphate uridylyltransferase (irreversible), EC 2.7.7.9, 2.7.7.64
   D-Glucose 1-phosphate + H+ + UTP => Diphosphate + UDPglucose  (cytosol)
   Genes: GalU
   Rhea 19889, 19892; KEGG R00289; MetaNetX MNXR143121

121. UDPglucose 6-dehydrogenase, EC 1.1.1.22
   H2O + 2 Nicotinamide adenine dinucleotide + UDPglucose => 3 H+ + 2 Nicotinamide adenine dinucleotide - reduced + UDP-D-glucuronate  (cytosol)
   Genes: Ugd
   Rhea 23598, 23599; KEGG R00286; MetaNetX MNXR141783

122. Glutamate racemase, EC 5.1.1.3
   D-Glutamate <=> L-Glutamate  (cytosol)
   Genes: MurI
   Rhea 12813, 12814; KEGG R00260; MetaNetX MNXR100288

123. Glutamine-fructose-6-phosphate transaminase, EC 2.6.1.16
   D-Fructose 6-phosphate + L-Glutamine => D-Glucosamine 6-phosphate + L-Glutamate  (cytosol)
   Genes: GlmS
   MetaNetX MNXR100107

124. Phosphoglucosamine mutase, EC 5.4.2.10
   D-Glucosamine 1-phosphate <=> D-Glucosamine 6-phosphate  (cytosol)
   Genes: GlmM
   Rhea 23427, 23425; KEGG R02060; MetaNetX MNXR102526

125. Myo-inositol 1-phosphatase, EC 3.1.3.25
   H2O + 1D-myo-Inositol 1-phosphate => Myo-Inositol + Phosphate  (cytosol)
   Genes: SuhB
   Rhea 27670, 27671; KEGG R01185; MetaNetX MNXR101570

126. Undecaprenyl-diphosphatase
   H2O + Undecaprenyl diphosphate => H+ + Phosphate + Undecaprenyl phosphate  (cytosol)
   Genes: YbjG or PgpB or BacA
   Rhea 17069, 17070; MetaNetX MNXR105042

127. Undecaprenyl-diphosphatase (periplasm)
   H2O + Undecaprenyl diphosphate => H+ + Phosphate + Undecaprenyl phosphate  (periplasm)
   Genes: PgpB or BacA or YbjG
   Rhea 17069, 17070; MetaNetX MNXR105042

128. GDP-4-dehydro-6-deoxy-D-mannose epimerase, EC 5
   GDP-4-dehydro-6-deoxy-D-mannose => GDP-4-oxo-L-fucose  (cytosol)
   Genes: Fcl
   MetaNetX MNXR100087

129. GDP-4-oxo-L-fucose reductase, EC 1.1.1.271
   GDP-4-oxo-L-fucose + H+ + Nicotinamide adenine dinucleotide phosphate - reduced => GDP-L-fucose + Nicotinamide adenine dinucleotide phosphate  (cytosol)
   Genes: Fcl
   MetaNetX MNXR100393

130. GDP-mannose mannosyl hydrolase
   GDP-D-mannose + H2O => GDP + H+ + D-Mannose  (cytosol)
   Genes: Gmm
   Rhea 28102, 28104; MetaNetX MNXR100091

131. GDP-mannose phyrophosphatase, EC 3.6.1.-, 3.6.1.21
   GDP-D-mannose + H2O => GMP + 2 H+ + D-Mannose 1-phosphate  (cytosol)
   Genes: NudK
   Rhea 27981, 27980; KEGG R00881; MetaNetX MNXR100092

132. Mannose-1-phosphate guanylyltransferase (GDP), EC 2.7.7.22
   GDP + H+ + D-Mannose 1-phosphate => GDP-D-mannose + Phosphate  (cytosol)
   Genes: CpsB
   Rhea 12906, 12908; KEGG R00883; MetaNetX MNXR101376

133. GDP-D-mannose dehydratase, EC 4.2.1.47
   GDP-D-mannose => GDP-4-dehydro-6-deoxy-D-mannose + H2O  (cytosol)
   Genes: Gmd
   Rhea 23823, 23822; KEGG R00888; MetaNetX MNXR100377

Genes: FabA, FabZ, Aas, AcpP, RffT, FabG, FabB, FabF, Rfe, RffM, DdlA, DdlB, FabI, EutC, EutB, AcpH, TesB, FadD, FadK, GlmU, RfbA, RffH, GalU, MurI, Fcl, Gmm, NudK, GlmS, Gmd, CpsB, SuhB, GlmM, MraY, RffC, RffA, RfbC, RfbD, RffG, RfbB, MurE, RffD, RffE, MurA, MurG, MurD, MurC, MurB, YbjG, PgpB, BacA, Ugd, MurF